RHEA:30327: beta-cryptoxanthin + 2 reduced [2Fe-2S]-[ferredoxin] + O2 + 2 H(+) = all-trans-zeaxanthin + 2 oxidized [2Fe-2S]-[ferredoxin] + H2O

Left side:
- beta-cryptoxanthin [β-cryptoxanthin]: CHEBI:10362; formula C40H56O, charge 0; SMILES CC1=C(/C=C/C(C)=C/C=C/C(C)=C/C=C/C=C(C)/C=C/C=C(C)/C=C/C2=C(C)C[C@@H](O)CC2(C)C)C(C)(C)CCC1
- O2 [dioxygen]: CHEBI:15379; formula O2, charge 0; SMILES O=O
- 2 x reduced [2Fe-2S]-[ferredoxin]: GENERIC:10001; reactive part [2Fe-2S](1+) (CHEBI:33738)
- 2 x H(+) [hydron]: CHEBI:15378; formula H, charge 1; SMILES [H+]
Right side:
- all-trans-zeaxanthin [zeaxanthin]: CHEBI:27547; formula C40H56O2, charge 0; SMILES CC1=C(/C=C/C(C)=C/C=C/C(C)=C/C=C/C=C(C)/C=C/C=C(C)/C=C/C2=C(C)C[C@@H](O)CC2(C)C)C(C)(C)C[C@H](O)C1
- H2O [water]: CHEBI:15377; formula H2O, charge 0; SMILES O
- 2 x oxidized [2Fe-2S]-[ferredoxin]: GENERIC:10000; reactive part [2Fe-2S](2+) (CHEBI:33737)
Reaction SMILES (left to right): CC1=C(/C=C/C(C)=C/C=C/C(C)=C/C=C/C=C(C)/C=C/C=C(C)/C=C/C2=C(C)C[C@@H](O)CC2(C)C)C(C)(C)CCC1.S1[Fe]S[Fe+]1.S1[Fe]S[Fe+]1.O=O.[H+].[H+]>>CC1=C(/C=C/C(C)=C/C=C/C(C)=C/C=C/C=C(C)/C=C/C=C(C)/C=C/C2=C(C)C[C@@H](O)CC2(C)C)C(C)(C)C[C@H](O)C1.S1[Fe+]S[Fe+]1.S1[Fe+]S[Fe+]1.[H]O[H]
Status: approved, chemically balanced.
Cross-references: MetaCyc RXN-8026; KEGG R07559
Comment: RHEA:30327 part of RHEA:30331

Enzymes curated in Swiss-Prot (2 proteins, 1 organisms):
- Capsicum annuum (Capsicum pepper): CA2, Beta-carotene hydroxylase 2, chloroplastic (O49814; physiological direction left-to-right; experimental; PMID:9555077); CA1, Beta-carotene hydroxylase 1, chloroplastic (O49815; physiological direction left-to-right; experimental; PMID:9555077)

Literature: PMID:16614859, PMID:9555077, PMID:10524195, PMID:12591618, PMID:8798688, PMID:9045623, PMID:9523693
